A drug

[Properties]
* Formula: C16H15ClN2OS
* Exact mass: 318.0594
* Mol weight: 318.82

[Efficacy]
* Antianxiety, Sedative-hypnotic

[Pathways of the targets]
* Neuroactive ligand-receptor interaction (hsa04080)
* GABAergic synapse (hsa04727)

[Class]
* Neuropsychiatric agent
* DG01567  GABA-A receptor agonist
* DG01914  Anxiolytics, benzodiazepine derivatives

Name of this drug: Clotiazepam (JP18/INN)
KEGG drug D01328
Also called: Rize (TN)

[Classification]
* Anatomical Therapeutic Chemical (ATC) classification > N NERVOUS SYSTEM > N05 PSYCHOLEPTICS > N05B ANXIOLYTICS > N05BA Benzodiazepine derivatives > N05BA21 Clotiazepam
* Therapeutic category of drugs in Japan > 1  Agents affecting nervous system and sensory organs > 11  Agents affecting central nervous system > 117  Psychotropics > 1179  Others
* Drug groups > Neuropsychiatric agent > DG01567  GABA-A receptor agonist
* Drug groups > Neuropsychiatric agent > DG01914  Anxiolytics, benzodiazepine derivatives
* Target-based classification of drugs > Ion channels > Ligand-gated ion channels > GABA (ionotropic) > GABR
* Drugs listed in the Japanese Pharmacopoeia > Chemicals
* Narcotics and psychotropics in Japan [br08308.html] > Psychotropics by Control Act Article 2 Table 31 (10 substances)

[Comment]
* Benzodiazepine derivative (thienodiazepine)
* Therapeutic category: 1179
* ATC code: N05BA21
* Product: D01328<JP>

[Cross-references]
* CAS: 33671-46-4
* PubChem: 7848391
* LigandBox: D01328
* NIKKAJI: J9.292D
